Pathway figure: Helminth and Host Crosstalk: New Insight Into Treatment of Obesity and Its Associated Metabolic Syndromes
Paper: Helminth and Host Crosstalk: New Insight Into Treatment of Obesity and Its Associated Metabolic Syndromes. Mengyu Dai, et al. Front Immunol. 2022;13:827486. PMC8913526, F1
Possible Homo sapiens genes, matched automatically to the figure's text: IL1B, TNF, CAT

Caption: Helminth or its derived molecules induce M2 polarization of macrophages via metabolic reprogramming in obesity. Helminth infection or their derived molecules can induce M2 macrophages polarization along with the setting of complex metabolic reprogramming events in adipose tissue of mice fed by western diet, which provides therapeutic potential for obesity and Mets. PA, palmitic acid; LPS, lipopolysaccharide; GLUT, glucose transporter; G-6P, glucose-6-phosphate; PPP, pentose phosphate pathway; FFA, free fatty acid; FAS, fatty acid synthesis; SDH, succinate dehydrogenase; ACOD1, aconitate decarboxylase 1; CAT, cis-aconitate; EVs, extracellular vesicles; ESPs, excretory-secretory products; PKB, protein kinase B; AMPK, adenosine monophosphate (AMP)-activated protein kinase; PPAR-γ, peroxisome proliferator–activated receptor-γ; FAO, fatty acid oxidation; OXPHOS, oxidative phosphorylation.
